MNXR202134: reaction in the MetaNetX namespace

Reaction: CMP [side 1] + UMP [side 2] = CMP [side 2] + UMP [side 1]
Mass and charge balanced. Transport between compartments.

The same reaction in each source database:
- Rhea 74619: UMP(out) + CMP(in) = UMP(in) + CMP(out)
